5,6-dihydroxyindole-2-carboxylate (Homo sapiens): relations recorded in Recon X
The pairs below are inferred automatically from reactions and complexes. Any citations are for those, not for the pair itself.

5,6-dihydroxyindole-2-carboxylate is produced from L-dopachromate [PMID 8148378].
5,6-dihydroxyindole-2-carboxylate is used to produce L-dopachromate [PMID 8148378]; Melanin [PMID 9434945]; hydrogen peroxide [PMID 11171088]; indole-5,6-quinone-2-carboxylate [PMID 11171088].